Complex: BAF chromatin remodeling complex
Organism: Caenorhabditis elegans
Complex Portal accession: CPX-1030
Also called: SWI/SNF Chromatin remodelling complex; BAF complex; BRG-1-associated factor complex; Brahma-associated factor complex; SWI/SNF ATP-dependent chromatin remodelling complex; BAF ATP-dependent chromatin remodelling complex; Brahma complex

An ATP-dependent chromatin remodeling complex that is part of the SWI/SNF chromatin remodeling complex superfamily and is involved in remodeling chromatin structure by destabilizing the histone-DNA interaction. The precise process is undefined but the complex appears to reduce the superhelicity of the promoter region DNA around nucleosomes and may produce short DNA loops that are detached from the the nucleosomes, enabling access to the promoter region for a range of transcription factors and the pre-initiation complex (PIC). The complex also plays a role in double-strand break and nucleotide excision repair mechanisms and in the decatenation of newly replicated sister chromatids, a requirement for proper chromosome segregation during mitosis. The complex is involved in a variety of developmental processes including embryonic cell divisions, larval asymmetric cell divisions, generation of neuroblasts and neurons, muscle differentiation, somatic gonadogenesis, vulval induction, and timing of larval development. Plays a role in the terminal differentiation of neurons. Specifically, the ham-3 subunit is involved in HSN motor neuron positioning, axon guidance and serotonin synthesis.

Gene Ontology: SWI/SNF complex (GO:0016514); chromatin remodeling (GO:0006338); regulation of mitotic metaphase/anaphase transition (GO:0030071); double-stranded DNA binding (GO:0003690); DNA binding, bending (GO:0008301); phosphatidylinositol-4,5-bisphosphate binding (GO:0005546); positive regulation of double-strand break repair (GO:2000781); regulation of nucleotide-excision repair (GO:2000819); ATPase activity (GO:0016887); ATP binding (GO:0005524); regulation of G1/S transition of mitotic cell cycle (GO:2000045); ATPase-dependent chromatin remodeler activity (GO:0140658)

Components:
1. swsn-4 (SWI/SNF chromatin remodeling complex core catalytic subunit swsn-4, UniProt G5EF53)
2. swsn-1 (UniProt H8ESF3)
3. let-526 (UniProt J7SA49)
4. swsn-2.2 (SWI/SNF chromatin-remodeling accessory subunit 2, UniProt O02101)
5. ham-3 (SWI/SNF chromatin-remodeling accessory subunit 1, UniProt Q09646)
6. swsn-9 (UniProt Q17581)
7. snfc-5 (UniProt Q21831)
8. phf-10 (UniProt Q2A950)
9. swsn-3 (UniProt Q9BL39)
10. swsn-6 (UniProt Q9N4N4)

Evidence: biological system reconstruction evidence based on inference from background scientific knowledge used in manual assertion (ECO:0005547)
References: PMID 15280233, PMID 23457234, PMID 27207389, PMID 26739451, PMID 22119053